CAPRIN2
Type: protein
Organism: Homo sapiens
Identifier: Q6IMN6
Protein name: Caprin-2

Targets:
1. CAPRIN2 up-regulates LRP6 by binding. PMID 19619488
2. CAPRIN2 stabilizes OXT by post transcriptional regulation. PMID 35051932